The Insulin Signalling Pathway and insulin resistance
Insulin-dependent GLUT4 trafficking is not regulated by protein SUMOylation in L6 myocytes. Ruth E. Carmichael, et al. Sci Rep. 2019;9:6477. PMC6482176, F1

Schematic of the Insulin Signalling Pathway and insulin resistance. The insulin receptor is a receptor tyrosine kinase, which undergoes dimerisation and autophosphorylation on insulin binding. The phosphorylated receptor recruits and phosphorylates the insulin receptor substrate 1 (IRS-1) on tyrosine residues, which then recruits dimeric PI3 kinase via SH2 domains on the p85 subunit. PI3 kinase catalyses the phosphorylation of phosphatidylinositol bisphosphate (PIP2) at the plasma membrane to PIP3 (reversed by PTEN), which then recruits PIP3-dependent kinase (PDK) and Akt, allowing PDK to phosphorylate and activate Akt. Activated Akt phosphorylates and inactivates the Rab10 GAP, AS160, allowing sustained Rab10 activation which plays a critical role in trafficking of GLUT4 storage vesicles (GSVs) to the plasma membrane and surface expression of GLUT4. High levels of free fatty acids lead to an accumulation of lipid-derived second messengers, e.g. diacylglycerol and ceramide, which can inhibit the pathway at several different stages.

Text mining of the figure suggests these Homo sapiens genes: IRS1, PTEN, RAB10
